# (Gal)2 (Glc)1 (GlcNAc)1 (Neu5Ac)2
KEGG glycan G05171

[Properties]
Mass: 1290.2
Composition: (Gal)2 (Glc)1 (GlcNAc)1 (Neu5Ac)2

[Cross-references]
CCSD
GlyTouCan: G49587PY
JCGGDB: JCGG-STR011476
